Causal activity model. Organism: Mus musculus.

1. activity of Gm12610 [PMID 37953645]
   is causally upstream of or within step 2 (metabolic process) [PMID 37953645]
2. metabolic process
   occurs in: bone [PMID 37953645]
3. activity of Gm12610 [PMID 37953645]
   is causally upstream of or within step 4 (metabolic process) [PMID 37953645]
4. metabolic process
   occurs in: adipose tissue [PMID 37953645]
5. activity of Gm12610 [PMID 37953645]
   is causally upstream of or within gene expression [PMID 37953645]
6. activity of Gm12610 [PMID 37953645]
   is causally upstream of or within osteoclast differentiation [PMID 37953645]
7. activity of Gm12610 [PMID 37953645]
   is causally upstream of or within fat cell differentiation [PMID 37953645]
8. activity of Gm12610 [PMID 37953645]
   is causally upstream of or within ossification [PMID 37953645]
9. activity of Gm12610 [PMID 37953645]
   is causally upstream of or within MAPK cascade [PMID 37953645]
10. activity of Gm12610 [PMID 37953645]
   is causally upstream of or within toll-like receptor signaling pathway [PMID 37953645]

Gene products: Gm12610

Model: Gm12610 mouse PMID:37953645